Text mining of the figure suggests these Homo sapiens genes: PDK1, EGFR, EGF

Caption: Hypothetical model for IGF-I regulation of kitlga expression and its signaling mechanisms in the zebrafish follicle cells. Kitlga from the follicle cells may promote oocyte growth while suppressing maturation during vitellogenic stage, and its high expression level may likely be maintained by growth factors such as IGF-I via the PI3K-Akt pathway. When the follicle approaches the preovulatory stage, the expression of kitlga reduces and its response to IGF-I diminishes, which is probably due to a decreased signaling of the stimulatory PI3K-Akt pathway and a relatively constant or slightly increased MEK-ERK pathway. Paracrine signals from the oocyte such as EGF family may contribute to the shifting of the relative signaling intensity of the 2 pathways.
Paper: Differential Regulation of Kit Ligand A Expression in the Ovary by IGF-I via Different Pathways. Kai Yao, et al. Mol Endocrinol. 2014 Jan;28(1):138-150. PMC5426649, F8
Pathway figure: Hypothetical model for IGF-I regulation of kitlga expression and its signaling mechanisms in the zebrafish follicle cells
